Srgap1 (MGI:MGI:2152936)
Organism: Mus musculus
Type: Gene Ontology causal activity model

Annotated activities:
- Srgap1 has GTPase activator activity [PMID 11672528]
- Srgap1 acts causally upstream of or within Rho protein signal transduction [PMID 11672528]
- Srgap1 acts causally upstream of or within cell migration [PMID 11672528]
- Srgap1 has protein binding [PMID 11672528]
- Srgap1 has small GTPase binding [PMID 11672528]